Text mining of the figure suggests these Homo sapiens genes: GAN, PAEP, SDHA, H6PD, THADA, PRKG1, ABCD1

Caption: Transcriptional response to a shift from aerobiosis via microaerobiosis to anaerobiosis including genes of glycolysis, tricarboxylic acid cycle (TCA), glyoxylate shunt, oxidative pentose phosphate pathway and selected amino acid biosynthesis pathways. Column graphs represent log2-fold changes of enhanced (black) and reduced (grey) expression. Values outside the significance constraints (m-value > 1.50, < −1.50 and a-value > 1.00) are also shown (white). From left to right aerobiosis (②), microaerobiosis (③, ④, ⑤) and anaerobiosis (⑥) versus the aerobic reference (①; A). Abbreviations of the given genes: aceA (isocitrate lyase), aceB (malate synthase), adhA (alcohol dehydrogenase), aspT (aspartate aminotransferase), alaT (alanine aminotransferase), ald (acetaldehyde dehydrogenase), fbp (fructose-1,6-bisphosphatase), fda (fructose-bisphosphate aldolase), fum (fumarate hydratase), gapA (glyceraldehyde-3-phosphate dehydrogenase), gdh (glutamate dehydrogenase), gltA (citrate synthase), glyA (serine hydroxymethyltransferase), ilvBN (acetohydroxyacid synthase), ilvC (acetohydroxyacid isomeroreductase), ldhA (l-lactate dehydrogenase), leuA (2-isopropylmalate synthase), leuB (3-isopropylmalate dehydrogenase), leuCD (3-isopropylmalate dehydratase), malE (malic enzyme), mdh (malate dehydrogenase), pck (phosphoenolpyruvate carboxykinase), pfk (6-phosphofructokinase), pgk (3-phosphoglycerate kinase), ppc (phosphoenolpyruvate carboxylase), pyc (pyruvate carboxylase), sdhABCD (succinate dehydrogenase), serA (phosphoglycerate dehydrogenase), serB (phosphoserine phosphatase), sucCD (succinyl-CoA synthetase), tpi (triosephosphate isomerase), zwf (subunit of the glucose-6P dehydrogenase). Graphic represents extended version to literature [].
Paper: Deciphering the Adaptation of Corynebacterium glutamicum in Transition from Aerobiosis via Microaerobiosis to Anaerobiosis. Julian Lange, et al. Genes (Basel). 2018 Jun;9(6):297. PMC6027265, F3
Pathway figure: Transcriptional response to a shift from aerobiosis via microaerobiosis to anaerobiosis including genes of glycolysis, tricarboxylic acid cycle (TCA), glyoxylate shunt, oxidative pentose phosphate pathway and selected amino acid biosynthesis pathways
